# 5-Aminoimidazole + CO2 <=> 5-Amino-4-imidazole carboxylate
KEGG reaction R04732

Equation
5-Aminoimidazole + CO2 <=> 5-Amino-4-imidazole carboxylate

Compounds
CO2 (C00011, CO2)
5-Aminoimidazole (C05239, C3H5N3)
5-Amino-4-imidazole carboxylate (C05516, C4H5N3O2)

Substrate-product pairs
5-Aminoimidazole / 5-Amino-4-imidazole carboxylate (RC00590)

Pathways
Purine metabolism (map00230)
Metabolic pathways (map01100)

Enzymes
(EC 4.1.1.-)
